A drug group

## Class
- Antineoplastic
- DG01677  Alkylating agent
- DG01678  Nitrogen mustard analog

The drug group described above: Chlormethine
KEGG drug group DG00677

## Members
- D07671  Chlormethine (INN)
- D04872  Mechlorethamine hydrochloride (USP)  <US>

## Comment
- ATC code: L01AA05
